Organism: Mus musculus

Ligands in cell-cell communication lists:
Penk (Proenkephalin-A): listed by Baccin 2020, Cain 2020, OmniPath ligrecextra; stimulation; secreted ligand; curators' verdict: not expressed; PMID 15163697, 11850634, 23396314, 37591889
Adm (Pro-adrenomedullin): listed by OmniPath ligrecextra; stimulation; PMID 16111673, 34789875, 15823563
Cort (Cortistatin): listed by OmniPath ligrecextra; stimulation; PMID 34789875, 34789874, 12915402, 16111673

Receptor: Mrgprx1
Protein name: Mas-related G protein-coupled receptor member X1